# (S)-2-hydroxyglutarate:acceptor 2-oxidoreductase
KEGG reaction R00298

## Equation
(S)-2-Hydroxyglutarate + Acceptor <=> 2-Oxoglutarate + Reduced acceptor

## Compounds
* 2-Oxoglutarate (C00026, C5H6O5)
* Acceptor (C00028)
* Reduced acceptor (C00030)
* (S)-2-Hydroxyglutarate (C03196, C5H8O5)

## Substrate-product pairs
* 2-Oxoglutarate / (S)-2-Hydroxyglutarate (RC00031)

## Enzymes
* L-2-hydroxyglutarate dehydrogenase (EC 1.1.99.2)

## Cross-references
* RHEA: 21255
